Reaction: (4Z,15Z)-bilirubin IXalpha + NADP(+) = H(+) + biliverdin IXalpha + NADPH
Mass and charge balanced.
Compounds:
- (4Z,15Z)-bilirubin IXalpha (MNXM1371811; chebi:57977), C33H34N4O6, charge -2, SMILES C=CC1=C(C)/C(=C/C2=C(C)C(CCC(=O)[O-])=C(CC3=C(CCC(=O)[O-])C(C)=C(/C=C4\NC(=O)C(C)=C4C=C)N3)N2)NC1=O
- NADP(+) (MNXM5; chebi:58349), C21H25N7O17P3, charge -3, SMILES NC(=O)C1=CC=C[N+]([C@@H]2O[C@H](COP(=O)([O-])OP(=O)([O-])OC[C@H]3O[C@@H](N4C=NC5=C4N=CN=C5N)[C@H](OP(=O)([O-])[O-])[C@@H]3O)[C@@H](O)[C@H]2O)=C1
- H(+) (MNXM1; mnx:PROTON), H, charge 1, SMILES [H+]
- biliverdin IXalpha (MNXM416; chebi:57991), C33H32N4O6, charge -2, SMILES C=CC1=C(C)/C(=C/C2=N/C(=C\C3=C(CCC(=O)[O-])C(C)=C(/C=C4\NC(=O)C(C)=C4C=C)N3)C(CCC(=O)[O-])=C2C)NC1=O
- NADPH (MNXM738702; chebi:57783), C21H26N7O17P3, charge -4, SMILES NC(=O)C1=CN([C@@H]2O[C@H](COP(=O)([O-])OP(=O)([O-])OC[C@H]3O[C@@H](N4C=NC5=C4N=CN=C5N)[C@H](OP(=O)([O-])[O-])[C@@H]3O)[C@@H](O)[C@H]2O)C=CC1

The same reaction in each source database:
- BiGG: Nicotinamide adenine dinucleotide phosphate + Bilirubin cytosol = H+ + Nicotinamide adenine dinucleotide phosphate - reduced + Biliverdin cytosol
- BiGG: Bilirubin cytosol + Nicotinamide adenine dinucleotide phosphate = Biliverdin cytosol + H+ + Nicotinamide adenine dinucleotide phosphate - reduced
- KEGG: Bilirubin + NADP+ <=> Biliverdin + NADPH + H+
- Rhea: (4Z,15Z)-bilirubin IXalpha + NADP(+) = biliverdin IXalpha + NADPH + H(+)
- SABIO-RK: NADP+ + Bilirubin = H+ + NADPH + Biliverdin
- ModelSEED: NADP + Bilirubin = NADPH + H+ + Biliverdin
- ModelSEED: NADPH + H+ + Biliverdin = NADP + Bilirubin
- VMH: h + Nicotinamide adenine dinucleotide phosphate - reduced + biliverdin(2-) => Nicotinamide adenine dinucleotide phosphate + bilirubin(2-)

Names: Nad(p)h biliverdin reductase; Biliverdin reductase (nad(p)h); bilirubin:NADP+ oxidoreductase; Bilirubin:NADP+ oxidoreductase; R02393; bilirubin:NAD(P)+ oxidoreductase; biliverdin reductase; biliverdin reductase (nad(p)h); R_BILIRED
EC numbers: 1.3.1.24 (biliverdin reductase)
Source identifiers: BiGG BILIRED, BiGG BILIRED_1, KEGG R02393, Rhea 15793, SABIO-RK 2334, ModelSEED rxn01723, ModelSEED rxn35376, VMH BILIRED
MetaNetX MNXR153102
